Reactions and enzymes of one metabolic pathway
- pyruvate dehydrogenase (quinone) (EC 1.2.5.1) [Escherichia coli K-12 poxB]: pyruvate + ubiquinone + H2O = acetate + CO2 + ubiquinol
   note: previously called pyruvate:ferricytochrome-b1 oxidoreductase (ec 1.2.2.2)   ubiquinol is re-oxidized by ferricytochrome in respiratory chain; natural substrates
   ids: KEGG R03145; MetaCyc RXN-11496; BRENDA BR49235
- ubiquinol oxidase (non-electrogenic) (EC 1.10.3.11) [Arabidopsis thaliana AOX1A, AOX1B, AOX1C, AOX2, AOX3, AOX4];  (EC 1.11.1); peroxidase (EC 1.11.1.7) [Homo sapiens EPX, LPO; Mus musculus Epx, Lpo; Arabidopsis thaliana PER10, PER11, PER12, PER13, PER14, PER15, PER16, PER17, PER18, PER19, PER1, PER20]; ubiquinol oxidase (H+-transporting) (EC 7.1.1.3) [Escherichia coli K-12 appB, appC, cyoB]; menaquinol oxidase (H+-transporting) (EC 7.1.1.5); quinol oxidase (electrogenic, proton-motive force generating) (EC 7.1.1.7) [Escherichia coli K-12 cydA, cydB, cydX; Bacillus subtilis subsp. subtilis str. 168 cydA, cydB]: 2 ubiquinol + O2 + n H+[side 1] = 2 ubiquinone + 2 H2O + n H+[side 2]
   note: natural substrates
   ids: MetaCyc RXN-19778,RXN-21817,RXN-6883,RXN0-5266,RXN0-5268; BRENDA BR49581,BS424473,BS442059
Gene names in square brackets are Swiss-Prot proteins with that EC number.

Pathway: pyruvate to cytochrome bd oxidase electron transfer (MetaCyc pathway; reactions matched in BKMS-react)